MNXR186429: reaction in the MetaNetX namespace

Reaction: NADH (MNXM10) + H(+) (MNXM1) + (5R,7aS)-5-hydroxy-7a-methyl-1-oxo-2,3,5,6,7,7a-hexahydro-1H-indene-carboxyl-CoA (MNXM819091) = (3aS,4S,5R,7aS)-5-hydroxy-7a-methyl-1-oxo-octahydro-1H-indene-4-carboxyl-CoA (MNXM819090) + NAD(+) (MNXM8)
Mass and charge balanced.
Compounds:
- NADH (MNXM10; chebi:57945), C21H27N7O14P2, charge -2, SMILES NC(=O)C1=CN([C@@H]2O[C@H](COP(=O)([O-])OP(=O)([O-])OC[C@H]3O[C@@H](N4C=NC5=C4N=CN=C5N)[C@H](O)[C@@H]3O)[C@@H](O)[C@H]2O)C=CC1
- H(+) (MNXM1; mnx:PROTON), H, charge 1, SMILES [H+]
- (5R,7aS)-5-hydroxy-7a-methyl-1-oxo-2,3,5,6,7,7a-hexahydro-1H-indene-carboxyl-CoA (MNXM819091; chebi:167096), C32H44N7O19P3S, charge -4, SMILES CC(C)(COP(=O)([O-])OP(=O)([O-])OC[C@H]1O[C@@H](N2C=NC3=C2N=CN=C3N)[C@H](O)[C@@H]1OP(=O)([O-])[O-])[C@@H](O)C(=O)NCCC(=O)NCCSC(=O)C1=C2CCC(=O)[C@@]2(C)CC[C@H]1O
- (3aS,4S,5R,7aS)-5-hydroxy-7a-methyl-1-oxo-octahydro-1H-indene-4-carboxyl-CoA (MNXM819090; chebi:167058), C32H46N7O19P3S, charge -4, SMILES CC(C)(COP(=O)([O-])OP(=O)([O-])OC[C@H]1O[C@@H](N2C=NC3=C2N=CN=C3N)[C@H](O)[C@@H]1OP(=O)([O-])[O-])[C@@H](O)C(=O)NCCC(=O)NCCSC(=O)[C@@H]1[C@H](O)CC[C@]2(C)C(=O)CC[C@@H]12
- NAD(+) (MNXM8; chebi:57540), C21H26N7O14P2, charge -1, SMILES NC(=O)C1=CC=C[N+]([C@@H]2O[C@H](COP(=O)([O-])OP(=O)([O-])OC[C@H]3O[C@@H](N4C=NC5=C4N=CN=C5N)[C@H](O)[C@@H]3O)[C@@H](O)[C@H]2O)=C1
EC numbers: 1.3.1

The same reaction in each source database:
- MetaCyc RXN-19796: (3aS,4S,5R,7aS)-5-hydroxy-7a-methyl-1-oxo-octahydro-1H-indene-4-carboxyl-CoA + NAD+ => (5R,7aS)-5-hydroxy-7a-methyl-1-oxo-3,5,6,7-tetrahydro-2H-indene-4-carboxyl-CoA + NADH + H+
- Rhea 66352: (3aS,4S,5R,7aS)-5-hydroxy-7a-methyl-1-oxo-octahydro-1H-indene-4-carboxyl-CoA + NAD(+) = (5R,7aS)-5-hydroxy-7a-methyl-1-oxo-2,3,5,6,7,7a-hexahydro-1H-indene-carboxyl-CoA + NADH + H(+)
- ModelSEED rxn45668: NAD + 3-[(3aS,4S,5R,7aS)-5-hydroxy-7a-methyl-1-oxo-octahydro-1H-indene-4-carboxyl-CoA = NADH + H+ + (5R,7aS)-5-hydroxy-7a-methyl-1-oxo-3,5,6,7-tetrahydro-2H-indene-4-carboxyl-CoA
